Class: protein

Members:
- notch receptor 1: NOTCH1 (notch receptor 1)
- notch receptor 2: NOTCH2 (notch receptor 2)
- notch receptor 3: NOTCH3 (notch receptor 3)
- notch receptor 4: NOTCH4 (notch receptor 4)

Target family: Notch receptors